Ints1 (MGI:MGI:1915760)
GO-CAM causal activity model. Organism: Mus musculus.

Annotated activities:
- Ints1 has cysteine-type endopeptidase inhibitor activity; occurs in embryo [mutant phenotype: PMID 17544522]
- Ints1 acts causally upstream of or within blastocyst growth [mutant phenotype: PMID 17544522]
- Ints1 acts causally upstream of or within embryo implantation [mutant phenotype: PMID 16807365]
- Ints1 acts causally upstream of or within inner cell mass cell proliferation [mutant phenotype: PMID 17544522]
- Ints1 has no recorded molecular function [no data found: GO_REF:0000015]
- Ints1 acts causally upstream of or within U2 snRNA 3'-end processing [mutant phenotype: PMID 17544522]
- Ints1 acts causally upstream of or within negative regulation of apoptotic process [mutant phenotype: PMID 17544522]
Other statements:
- Ints1 (located in nucleus) [direct assay: PMID 17544522]